UPP1
Organism: Homo sapiens

Complexes listed under this subunit:
- UPP1 x4 [PDB; PDB:3nbq, PDB:3euf]